Organism: Enterococcus faecalis (strain ATCC 700802 / V583)

Member: Phosphate acyltransferase, gene plsX (EF_3112), UniProt Q82ZE8, EC 2.3.1.274
  a fatty acyl-[ACP] + phosphate = an acyl phosphate + holo-[ACP] [RHEA:42292]
  Location: Cytoplasm
  Function: Catalyzes the reversible formation of acyl-phosphate (acyl-PO(4)) from acyl-[acyl-carrier-protein] (acyl-ACP). This enzyme utilizes acyl-ACP as fatty acyl donor, but not acyl-CoA.
  Evidence for the pathway: by sequence model
Member: Glycerol-3-phosphate acyltransferase, gene plsY (EF_1643), UniProt Q834K7, EC 2.3.1.275
  an acyl phosphate + sn-glycerol 3-phosphate = a 1-acyl-sn-glycero-3-phosphate + phosphate [RHEA:34075]
  Location: Cell membrane; Multi-pass membrane protein
  Function: Catalyzes the transfer of an acyl group from acyl-phosphate (acyl-PO(4)) to glycerol-3-phosphate (G3P) to form lysophosphatidic acid (LPA). This enzyme utilizes acyl-phosphate as fatty acyl donor, but not acyl-CoA or acyl-ACP.
  Evidence for the pathway: by sequence model

Pathway: phospholipid metabolism (lipid metabolism) in Enterococcus faecalis (strain ATCC 700802 / V583).
